RHOBTB3: pathway-derived functional interactions
Reactome functional interaction network. Organism: Homo sapiens.

RHOBTB3 is functionally linked, without direction, to [same complex, shared input] CCNE1, CUL3, HGS, HTR7, IGF2R, LRRC41, M6PR, PLIN3, RAB9A, RAB9B, RABEPK, VAMP3, VHL.